N-methyl-N-nitrosoaniline
Homo sapiens, Comparative Toxicogenomics Database, MeSH C014102

Interactions in context:
- CYP2A13 gene polymorphism inhibits the reaction [CYP2A13 protein results in increased metabolism of N-methyl-N-nitrosoaniline] (PMID 18669584, 18669584)
- CYP2A13 protein results in increased metabolism of N-methyl-N-nitrosoaniline (PMID 18669584)
- CYP2A6 protein results in increased metabolism of N-methyl-N-nitrosoaniline (PMID 35882637)
- [CYP2A6 protein results in increased metabolism of N-methyl-N-nitrosoaniline] which affects the localization of TP53 protein (PMID 35882637)
- [CYP2A6 protein results in increased metabolism of N-methyl-N-nitrosoaniline] which results in increased expression of H2AX protein (PMID 35882637)

Effects on cell and tissue processes:
- [CYP2A6 protein results in increased metabolism of N-methyl-N-nitrosoaniline] which results in increased DNA catabolic process, endonucleolytic, in Precursor Cells, B-Lymphoid, Cell Line, Transformed (PMID 35882637)
- [[CYP2A6 protein results in increased metabolism of N-methyl-N-nitrosoaniline] which results in increased DNA catabolic process, endonucleolytic] which results in increased expression of H2AX protein, in Precursor Cells, B-Lymphoid, Cell Line, Transformed (PMID 35882637)
- [[CYP2A6 protein results in increased metabolism of N-methyl-N-nitrosoaniline] which affects mitotic cell cycle process] which results in increased G2/M transition of mitotic cell cycle, in Precursor Cells, B-Lymphoid, Cell Line, Transformed (PMID 35882637)
- [CYP2A6 protein results in increased metabolism of N-methyl-N-nitrosoaniline] which results in increased micronucleus organization, in Precursor Cells, B-Lymphoid, Cell Line, Transformed, Cell Nucleus (PMID 35882637)
- [CYP2A6 protein results in increased metabolism of N-methyl-N-nitrosoaniline] which affects mitotic cell cycle process, in Precursor Cells, B-Lymphoid, Cell Line, Transformed (PMID 35882637)
- [[CYP2A6 protein results in increased metabolism of N-methyl-N-nitrosoaniline] which affects mitotic cell cycle process] which results in decreased mitotic S phase, in Precursor Cells, B-Lymphoid, Cell Line, Transformed (PMID 35882637)
- [CYP2A6 protein results in increased metabolism of N-methyl-N-nitrosoaniline] which affects protein import into nucleus, in Precursor Cells, B-Lymphoid, Cell Line, Transformed, Cell Nucleus (PMID 35882637)
- [[CYP2A6 protein results in increased metabolism of N-methyl-N-nitrosoaniline] which affects protein import into nucleus] which results in increased import of TP53 protein, in Precursor Cells, B-Lymphoid, Cell Line, Transformed, Cell Nucleus (PMID 35882637)
